Curated chemical-gene interactions, Comparative Toxicogenomics Database
Organism: Electrophorus electricus

Interactions in context:
- [the compound binds to Galantamine] which results in decreased activity of ACHE protein (PMID 21319177)

Compound: Naproxen (MeSH D009288)
